Pathway figure: SFRP1 Negatively Modulates Pyroptosis of Fibroblast‐Like Synoviocytes in Rheumatoid Arthritis: A Review
Paper: SFRP1 Negatively Modulates Pyroptosis of Fibroblast‐Like Synoviocytes in Rheumatoid Arthritis: A Review. Ping Jiang, et al. Front Immunol. 2022;13:903475. PMC9251540, F2
Automatic matches of the figure's words to Homo sapiens gene names (unchecked): NOTCH4, NOTCH2, NOTCH1, NOTCH3, HES1, HES5, HEY2, HEY1

Caption: Notch signaling pathway. The Notch signaling pathway consists of Notch, Notch ligand (DSL or Jagged1/2) and CSL (a class of DNA-binding proteins, include RBPJ). Notch signaling is generated by the interaction of Notch ligands of neighboring cells with the receptor, initiating ADAM10-mediated proteolysis of the extracellular domain. After three times of cleavage, Notch protein is released into the cytoplasm from the NICD and enters the nucleus to bind to the transcription factor CSL to form the NICD/CSL transcriptional activation complex, which activates the target genes of the transcriptional inhibitory factor family such as Hes and Hey, and plays a biological role.
